MIR6129 (Homo sapiens): relations recorded in Comparative Toxicogenomics Database

MIR6129 is affected by cyclosporin A [PMID 27989131].